MNXR143911: reaction in the MetaNetX namespace

Reaction: quercetin 3-O-(4"-O-4-coumaroyl)-glucoside + CoA = (E)-4-coumaroyl-CoA + H(+) + quercetin 3-O-beta-D-glucoside
Mass and charge balanced.
Compounds:
- quercetin 3-O-(4"-O-4-coumaroyl)-glucoside (MNXM114723; metacycM:CPD-14992), C30H26O14, charge 0, SMILES O=C(/C=C/C1=CC=C(O)C=C1)O[C@H]1[C@H](O)[C@@H](O)[C@H](OC2=C(C3=CC=C(O)C(O)=C3)OC3=CC(O)=CC(O)=C3C2=O)O[C@@H]1CO
- CoA (MNXM727276; chebi:57287), C21H32N7O16P3S, charge -4, SMILES CC(C)(COP(=O)([O-])OP(=O)([O-])OC[C@H]1O[C@@H](N2C=NC3=C2N=CN=C3N)[C@H](O)[C@@H]1OP(=O)([O-])[O-])[C@@H](O)C(=O)NCCC(=O)NCCS
- (E)-4-coumaroyl-CoA (MNXM1363816; chebi:85008), C30H38N7O18P3S, charge -4, SMILES CC(C)(COP(=O)([O-])OP(=O)([O-])OC[C@H]1O[C@@H](N2C=NC3=C2N=CN=C3N)[C@H](O)[C@@H]1OP(=O)([O-])[O-])[C@@H](O)C(=O)NCCC(=O)NCCSC(=O)/C=C/C1=CC=C(O)C=C1
- H(+) (MNXM1; mnx:PROTON), H, charge 1, SMILES [H+]
- quercetin 3-O-beta-D-glucoside (MNXM731494; chebi:144437), C21H19O12, charge -1, SMILES O=C1C(O[C@@H]2O[C@H](CO)[C@@H](O)[C@H](O)[C@H]2O)=C(C2=CC(O)=C(O)C=C2)OC2=C1C(O)=CC([O-])=C2
EC numbers: 2.3.1

The same reaction in each source database:
- MetaCyc RXN-13983: quercetin-3-O-beta-D-glucoside + (E)-4-coumaroyl-CoA + H+ => CPD-14992 + coenzyme A
- ModelSEED rxn43509: 4-Coumaroyl-CoA + glucosyl 3-quercetin = CoA + cpd33402
